Reaction: N-acetyl-D-glucosamine (MNXM1105935) + Keratan sulfate I, degradation product 40 (MNXM11995) = Keratan sulfate I, degradation product 39 (MNXM11993) + H2O (WATER)
Not balanced or not checked.
Compounds:
- N-acetyl-D-glucosamine (MNXM1105935; chebi:506227), C8H15NO6, charge 0, SMILES CC(=O)N[C@H]1C(O)O[C@H](CO)[C@@H](O)[C@@H]1O
- Keratan sulfate I, degradation product 40 (MNXM11995; biggM:ksi_deg40)
- Keratan sulfate I, degradation product 39 (MNXM11993; biggM:ksi_deg39)
- H2O (WATER; mnx:WATER), H2O, charge 0, SMILES [H]O[H]

The same reaction in each source database:
- BiGG: N-Acetyl-D-glucosamine + Keratan sulfate I, degradation product 40 = H2O H2O + Keratan sulfate I, degradation product 39

Names: Beta-N-acetylhexosaminidase, lysosomal

Source identifiers: BiGG NACHEX21ly
MetaNetX MNXR101821
